Alanine and Aspartate Metabolism in Escherichia coli LF82
Subsystem of iLF82_1304, a genome-scale metabolic model of Escherichia coli LF82. It holds 10 reactions and 13 genes.

1. Alanine racemase, EC 5.1.1.1
   L-Alanine <-> D-Alanine  (cytosol)
   Genes: dadX or alr
   Rhea 20252, 20251; KEGG R00401; MetaNetX MNXR95693

2. D-Amino acid dehydrogenase, EC 1.4.99.1
   D-Alanine + Flavin adenine dinucleotide oxidized + H2O -> Flavin adenine dinucleotide reduced + Ammonium + Pyruvate  (cytosol)
   Genes: dadA
   MetaNetX MNXR97073

3. L-alanine transaminase, EC 2.6.1.2
   2-Oxoglutarate + L-Alanine <-> L-Glutamate + Pyruvate  (cytosol)
   Genes: yfbQ or yfdZ
   Rhea 19453, 19455; KEGG R00258; MetaNetX MNXR95698

4. Aspartate transaminase, EC 2.6.1.1
   2-Oxoglutarate + L-Aspartate <-> L-Glutamate + Oxaloacetate  (cytosol)
   Genes: aspC
   Rhea 21824, 21827; KEGG R00355; MetaNetX MNXR96079

5. L-asparaginase, EC 3.5.1.38, 3.5.5.4, 3.5.1.1
   L-Asparagine + H2O -> L-Aspartate + Ammonium  (periplasm)
   Genes: ansB
   Rhea 21017, 21019; KEGG R00485; MetaNetX MNXR96056

6. Valine-pyruvate aminotransferase, EC 2.6.1.66
   3-Methyl-2-oxobutanoate + L-Alanine -> Pyruvate + L-Valine  (cytosol)
   Genes: avtA
   Rhea 22915, 22914; KEGG R01215; MetaNetX MNXR105217

7. L-asparaginase, EC 3.5.1.38, 3.5.5.4, 3.5.1.1
   L-Asparagine + H2O -> L-Aspartate + Ammonium  (cytosol)
   Genes: ansA or iaaA
   Rhea 21017, 21019; KEGG R00485; MetaNetX MNXR96056

8. Asparagine synthase (glutamine-hydrolysing), EC 6.3.5.4
   L-Aspartate + ATP + L-Glutamine + H2O -> AMP + L-Asparagine + L-Glutamate + H+ + Diphosphate  (cytosol)
   Genes: asnB
   Rhea 12231, 12229; KEGG R00578; MetaNetX MNXR96059

9. Asparagine synthetase, EC 6.3.1.1, 6.3.5.4
   L-Aspartate + ATP + Ammonium -> AMP + L-Asparagine + H+ + Diphosphate  (cytosol)
   Genes: asnA
   Rhea 11372, 11375; KEGG R00483; MetaNetX MNXR96060

10. L-aspartase, EC 4.3.1.1
   L-Aspartate -> Fumarate + Ammonium  (cytosol)
   Genes: aspA
   Rhea 16603, 16604; KEGG R00490; MetaNetX MNXR96099

Genes: dadX, alr, yfbQ, yfdZ, ansA, iaaA, ansB, asnB, asnA, aspA, aspC, dadA, avtA